rutaevin
Homo sapiens, Comparative Toxicogenomics Database, MeSH C079993

Rutaevin results in decreased activity of protein:
- CYP3A4 (PMID 33305580)

Interactions in context:
- CYP3A4 protein results in increased metabolism of rutaevin (PMID 33305580)
